Pyruvate fermentation to lactate in Clostridium perfringens (strain ATCC 13124 / DSM 756 / JCM 1290 / NCIMB 6125 / NCTC 8237 / Type A)

Class: Fermentation

Sub-pathway: (S)-lactate from pyruvate
Step 1 of 1: L-lactate dehydrogenase, gene ldh (CPF_0098), UniProt Q0TUX8, EC 1.1.1.27
  (S)-lactate + NAD(+) = pyruvate + NADH + H(+) [RHEA:23444]
  Regulation: Allosterically activated by fructose 1,6-bisphosphate (FBP).
  Location: Cytoplasm
  Evidence for the pathway: by sequence model
